Compound: tRNA(Ala) adenine
KEGG compound C20459
Also called: Adenine in tRNA(Ala)

Reactions
* tRNA(Ala) adenine + H2O <=> tRNA(Ala) hypoxanthine + Ammonia (R10231, EC 3.5.4.34)
